Organism: Ehrlichia chaffeensis (strain ATCC CRL-10679 / Arkansas)

Sub-pathway: AMP from IMP
Step 1 of 2: Adenylosuccinate synthetase, gene purA (ECH_0461), UniProt Q2GH05, EC 6.3.4.4
  IMP + L-aspartate + GTP = N(6)-(1,2-dicarboxyethyl)-AMP + GDP + phosphate + 2 H(+) [RHEA:15753]
  Cofactors: Mg(2+)
  Location: Cytoplasm
  Evidence for the pathway: by sequence model

Pathway: AMP biosynthesis via de novo pathway (purine metabolism) in Ehrlichia chaffeensis (strain ATCC CRL-10679 / Arkansas).
